# LGALS8
Organism: Homo sapiens
Identifier: O00214
Protein name: Galectin-8

Regulation collected from pathway and interaction resources:
AR (Androgen receptor) regulates transcription of LGALS8 [HTRIdb; PMID 20610535]
CREB1 (Cyclic AMP-responsive element-binding protein 1) induces transcription of LGALS8 [TFactS; PMID 14973073]
ESR1 (Estrogen receptor) induces transcription of LGALS8 [DoRothEA-A, HTRI, HTRIdb, PAZAR, DoRothEA confidence A; PMID 20034404]
hsa-miR-579-3p targets the mRNA of LGALS8 [miRTarBase; PMID 32209695]
Binding partners, no direction known: APEH [InnateDB, IntAct; PMID 25416956, 31515488]; CALCOCO2 [BioGRID, HINT, HPRD, HuRI, IntAct, Lit-BM-17, SPIKE; PMID 23386746, 23511477, 27693506, 33961781, 34672947, 16189514, 25416956, 29892012, 31515488, 25771791, 26186194, 17145710]; ITGA4 [HINT, HPRD, InnateDB; PMID 10852818, 33961781, 18024965]; ITGB1 [HINT, HPRD, InnateDB, SPIKE; PMID 10852818, 33961781, 16368432, 18024965, 18849583, 19268462, 16189514]; TAX1BP1 [HINT, HuRI, IntAct; PMID 27693506, 33961781, 25416956, 29892012]; TGIF1 [IntAct, Lit-BM-17, SPIKE; PMID 18511908]; TRIM23 [HINT, InnateDB, IntAct; PMID 27693506, 25416956, 29892012]

Intercellular roles and location: extracellular, intracellular, ligand, secreted receptor